TRPT1: innate immunity interactions
Curated in InnateDB. Organism: Homo sapiens.

APP interacts with TRPT1 (physical association). protein array, PMID 21832049